Regulon: IscR regulon
Species: Marinobacter aqueolei
Database: RegPrecise 3
Biological process: Iron-sulfur cluster biogenesis
Effector: Iron-sulfur cluster redox state
Regulator family: Rrf2
Regulator locus tag: Maqu_1121
Regulog: IscR - Oceanospirillales/Alteromonadales
Regulator type: Transcription factor
Regulation mode: activator (repressor)
Size: 11 genes in 4 operons
Method: comparative genomics reconstruction; positions are relative to the first gene's start codon

Regulated operons:
- erpA. Site: ATAGTTGATTGTTTTAGTCAGGAAT at -87 (score 6). Genes: erpA (Maqu_0694): ErpA, essential respiratory protein A / probable iron binding protein from the HesB_IscA_SufA family.
- nfuA. Site: ATGCCCGACTATTTTACTTGGTCTT at -82 (score 5.5). Genes: nfuA (Maqu_1525): NfuA Fe-S protein maturation.
- iscR-iscS. Site: ATACTTGACTGTTTTAGTTGGTCAA at -78 (score 5.9). Genes: iscR (Maqu_1121): Iron-sulfur cluster regulator IscR; iscS (Maqu_1122): Cysteine desulfurase (EC 2.8.1.7), IscS subfamily.
- sufB-sufC-sufD-sufS-sufA-sufT-sufE. Site: ATACCTGACTATTTTACTCTGGTAT at -223 (score 6.3). Genes: sufB (Maqu_3151): Iron-sulfur cluster assembly protein SufB; sufC (Maqu_3152): Iron-sulfur cluster assembly ATPase protein SufC; sufD (Maqu_3153): Iron-sulfur cluster assembly protein SufD; sufS (Maqu_3154): Cysteine desulfurase (EC 2.8.1.7), SufS subfamily; sufA (Maqu_3155): Iron binding protein SufA for iron-sulfur cluster assembly; sufT (Maqu_3156): Iron sulfur cluster assembly protein SufT; sufE (Maqu_3157): Sulfur acceptor protein SufE for iron-sulfur cluster assembly.
